A drug

[Properties]
- Type: Monoclonal antibody

[Efficacy]
- Antineoplastic, Antirheumatic, Anti-CD4 antibody

[Targets]
- CD4

[Pathways of the targets]
- Cytokine-cytokine receptor interaction (hsa04060)
- Cell adhesion molecule (CAM) interaction (hsa04514)

Name of this drug: Zanolimumab (USAN/INN)
KEGG drug D06356

[Classification]
- Target-based classification of drugs > Cell surface molecules and ligands > Other cell surface molecules > CD molecules > CD4

[Comment]
- Treatment of rheumatoid arthritis, psoriasis, cutaneous and peripheral T-cell lymphoma

[Cross-references]
- CAS: 652153-01-0
- PubChem: 47208013
- NIKKAJI: J2.415.692C
